Reaction: 2-oxo-3-p-tolylpropanate + L-methionine = 4-methylsulfanyl-2-oxobutanoate + L-phenylalanine
Not balanced or not checked.
Compounds:
- 2-oxo-3-p-tolylpropanate (MNXM14327; seedM:cpd17048)
- L-methionine (MNXM738804; chebi:57844), C5H11NO2S, charge 0, SMILES CSCC[C@H]([NH3+])C(=O)[O-]
- 4-methylsulfanyl-2-oxobutanoate (MNXM276; chebi:16723), C5H7O3S, charge -1, SMILES CSCCC(=O)C(=O)[O-]
- L-phenylalanine (MNXM741664; chebi:58095), C9H11NO2, charge 0, SMILES [NH3+][C@@H](CC1=CC=CC=C1)C(=O)[O-]

The same reaction in each source database:
- ModelSEED: L-Phenylalanine + 4-methylthio 2-oxobutyrate = L-Methionine + 2-oxo-3-p-tolylpropanate

Names: 2-keto-4-methylthiobutyrate transamination; UNK4

Source identifiers: ModelSEED rxn13915
MetaNetX MNXR137826
